UDP-N-glycolylmuramoyl-L-alanyl-D-gamma-glutamyl-meso-2,6-diaminopimelate (cpd16055) in ModelSEED biochemistry

formula C35H51N7O27P2, charge -4, mass 1063.0

BiGG uggmd, ugmd

Formed in:
- ATP + meso-2,6-Diaminopimelate + UDP-N-glycolylmuramoyl-L-alanyl-D-glutamate <=> ADP + Phosphate + H+ + UDP-N-glycolylmuramoyl-L-alanyl-D-gamma-glutamyl-meso-2,6-diaminopimelate (rxn10774)
Consumed in:
- ATP + Ala-Ala + UDP-N-glycolylmuramoyl-L-alanyl-D-gamma-glutamyl-meso-2,6-diaminopimelate <=> ADP + Phosphate + H+ + UDP-N-glycolylmuramoyl-L-alanyl-D-glutamyl-meso-2,6-diaminopimeloyl-D-alanyl-D-alanine (rxn10775)